# ITGA6-ITGB4 complex

Organism: Homo sapiens

## Subunits
Integrin alpha-6 (ITGA6, UniProt P23229). Integrin alpha-6/beta-1 is a receptor for laminin on platelets. Integrin alpha-6/beta-4 is a receptor for laminin in epithelial cells and it plays a critical structural role in the hemidesmosome.
Integrin beta-4 (ITGB4, UniProt P16144). Integrin alpha-6/beta-4 is a receptor for laminin. Plays a critical structural role in the hemidesmosome of epithelial cells. Is required for the regulation of keratinocyte polarity and motility.